racgap1 (ZFIN:ZDB-GENE-030131-1917)
GO-CAM causal activity model. Organism: Danio rerio.

Annotated activities:
- racgap1 acts causally upstream of or within mitotic cytokinesis [PMID 27339293]
- racgap1 acts causally upstream of or within microtubule cytoskeleton organization [PMID 27339293]